Pathway: 1-deoxy-D-xylulose 5-phosphate biosynthesis
Organism: Caulobacter sp. (strain K31)

Class: Metabolic intermediate biosynthesis

Sub-pathway: 1-deoxy-D-xylulose 5-phosphate from D-glyceraldehyde 3-phosphate and pyruvate
Step 1 of 1: 1-deoxy-D-xylulose-5-phosphate synthase, gene dxs (Caul_3314), UniProt B0T3X7, EC 2.2.1.7
  D-glyceraldehyde 3-phosphate + pyruvate + H(+) = 1-deoxy-D-xylulose 5-phosphate + CO2 [RHEA:12605]
  Cofactors: Mg(2+), thiamine diphosphate
  Evidence for the pathway: by sequence model
